Reaction: 4-Ketomyxol <=> 4-Hydroxymyxol
KEGG reaction R07551

Equation:
4-Ketomyxol <=> 4-Hydroxymyxol

Compounds:
- 4-Ketomyxol (C15928, C40H54O4)
- 4-Hydroxymyxol (C15932, C40H56O4)

Substrate-product pairs:
- 4-Ketomyxol / 4-Hydroxymyxol (RC01528)
